Pathway figure: Tree diagram-based comprehensive analysis and pathway summary of selected potential signaling regulating osteogenic differentiation by cBM-MSCs and cDPSCs in vitro
Paper: Systems biology analysis of osteogenic differentiation behavior by canine mesenchymal stem cells derived from bone marrow and dental pulp. Sirirat Nantavisai, et al. Sci Rep. 2020;10:20703. PMC7692528, Figure 8

Caption: Tree diagram-based comprehensive analysis and pathway summary of selected potential signaling regulating osteogenic differentiation by cBM-MSCs and cDPSCs in vitro. For comprehensive understanding on signaling dynamic, tree diagram analysis of functional validated signaling was performed by tracking protein relationship at 3 timepoints during osteogenic differentiation (day 7 vs. 0, day 14 vs. 0, and day 14 vs. 7), comprising Wnt signaling pathway (A), Notch signaling pathway (B), and BMP-related signaling pathways (C). The diagrams illustrated dynamic changing of signaling components in cBM-MSCs (green box) and cDPSCs (pink box), while tree diagram connectors represented significant protein upregulation or downregulation by red or blue code, respectively. Yellow code represented unchanged protein level. All episodes were coded as #1 to #27. Numbers in the brackets referred to total protein numbers respectively expressed by osteogenic cBM-MSCs and cDPSCs in each episode. Summary of unique signaling relationship on osteogenic differentiation by cBM-MSCs and cDPSCs was illustrated (D).
